Pathway figure: Downstream targets of mTORC1
Paper: Adapting the Stress Response: Viral Subversion of the mTOR Signaling Pathway. Valerie Le Sage, et al. Viruses. 2016 Jun;8(6):152. PMC4926172, F2
Possible Homo sapiens genes, matched automatically to the figure's text: CDK1, MTOR, RHEB, ELF3

Caption: Downstream targets of mTORC1. Amino acid availability is transduced to mTORC1 directly by the small GTPase heterodimers RagA/RagC and RagB/RagD, a process that, together with the Ragulator complex, occurs at the lysosome surface. Human cytomegalovirus (HCMV) redistributes mTORC1 to a perinuclear localization in a dynein-dependent but Rag GTPase-independent mechanism. Andes virus (ANDV) modulates mTOR signaling at lysosomes and necessitates Rheb, RagA/B and LAMTOR1. The mTORC1 substrate, 4EBP1, is a negative regulator of mRNA translation initiation that binds to eIF4E to inhibit the formation of the eIF4F complex, which is made up of eIF4A, eIF4E and eIF4G. Phosphorylated 4EBP1 disassociates from eIF4E and frees it up to bind eIF4G, eIF3 and eIF4A to initiate cap-dependent translation. Chikungunya virus (CHIKV) increases the binding affinity of eIF4E to capped mRNA by increasing its phosphorylation. Merkel cell polyomavirus (MCV) causes CDK1-induced hyperphosphorylation of 4EBP1 to promote cap-dependent protein synthesis. Hepatitis C virus (HCV) interferes at multiple points in the pathway including activation of mTOR, enhanced eIF4F complex loading on mRNA and upregulation of internal ribosome entry site translation by associating with eIF4E and the 40S ribosome. Vaccinia virus (VACV) and Herpes simplex virus type 1 (HSV-1) are known to induce the degradation of 4EBP1 and affect the eIF4F complex. Solid lines indicate the PI3K/Akt/mTOR signaling pathway. Dashed lines indicate clearly identified and wavy dashed lines represent ill-defined points at which viruses subvert the pathway.
